EFHD1 (EF-hand domain family, member D1)
Signalling relations curated in SPIKE. Organism: Homo sapiens.

- Upstream: HNF4A regulates (effect not stated) EFHD1 by transcription regulation [Grigo 2008, PMID 18163890]
- Interacts with: PGRMC1 (Y2H) [PMID 17145710, 17353931]; TCHH (IP) [PMID 17353931]; HLA-A (Y2H) [PMID 17145710, 17353931]; FBXO11 (Y2H) [PMID 17145710, 17353931]; KRT33B (IP) [PMID 17353931]